Automatic matches of the figure's words to Homo sapiens gene names (unchecked): FADD, DAXX, CAD, AIR, LAP, HRK, INS

Caption: Expression of DEGs involved in the apoptosis and autophagy signaling pathways. (A) Expression of DEGs involved in the apoptosis signaling pathway. (B) Expression of DEGs involved in the autophagy signaling pathway.
Paper: lncRNA expression profiles related to apoptosis and autophagy in peripheral blood mononuclear cells of patients with rheumatoid arthritis. Jianting Wen, et al. FEBS Open Bio. 2020 Aug;10(8):1642-1654. PMC7396444, F4
Pathway figure: Expression of DEGs involved in the apoptosis and autophagy signaling pathways
